Causal activity model. Organism: Mus musculus.

1. activity of Cd2ap [PMID 25968128]
   occurs in: podocyte [PMID 25968128]
   is causally upstream of or within cell-cell junction organization [PMID 25968128]

2. activity of Cd2ap [PMID 25968128]
   is causally upstream of or within glomerulus development [PMID 25968128]

3. activity of Cd2ap [PMID 25968128]
   is causally upstream of or within podocyte differentiation [PMID 25968128]

4. activity of Cd2ap [PMID 25968128]
   is causally upstream of or within membrane organization [PMID 25968128]

5. activity of Cd2ap [PMID 25968128]
   is causally upstream of or within endothelium development [PMID 25968128]

Gene products: Cd2ap

Model: Cd2ap mouse PMID:25968128